Glycogen biosynthesis in Yersinia pestis bv. Antiqua (strain Nepal516)

Class: Glycan biosynthesis

Member: Glycogen synthase, gene glgA (YPN_3587), UniProt Q1CDL6, EC 2.4.1.21
  [(1->4)-alpha-D-glucosyl](n) + ADP-alpha-D-glucose = [(1->4)-alpha-D-glucosyl](n+1) + ADP + H(+) [RHEA:18189]
  Evidence for the pathway: by sequence model
Member: 1,4-alpha-glucan branching enzyme GlgB, gene glgB (YPN_3590), UniProt Q1CDL3, EC 2.4.1.18
  Transfers a segment of a (1->4)-alpha-D-glucan chain to a primary hydroxy group in a similar glucan chain.
  Function: Catalyzes the formation of the alpha-1,6-glucosidic linkages in glycogen by scission of a 1,4-alpha-linked oligosaccharide from growing alpha-1,4-glucan chains and the subsequent attachment of the oligosaccharide to the alpha-1,6 position.
  Evidence for the pathway: by sequence model
Member: Glucose-1-phosphate adenylyltransferase, gene glgC (YPN_3588), UniProt Q1CDL5, EC 2.7.7.27
  alpha-D-glucose 1-phosphate + ATP + H(+) = ADP-alpha-D-glucose + diphosphate [RHEA:12120]
  Function: Involved in the biosynthesis of ADP-glucose, a building block required for the elongation reactions to produce glycogen. Catalyzes the reaction between ATP and alpha-D-glucose 1-phosphate (G1P) to produce pyrophosphate and ADP-Glc.
  Evidence for the pathway: by sequence model
